UMP biosynthesis via salvage pathway in Legionella pneumophila (strain Lens)

Class: Pyrimidine metabolism

Sub-pathway: UMP from uracil
Step 1 of 1: Uracil phosphoribosyltransferase, gene upp (lpl2168), UniProt Q5WUK0, EC 2.4.2.9
  UMP + diphosphate = 5-phospho-alpha-D-ribose 1-diphosphate + uracil [RHEA:13017]
  Cofactors: Mg(2+)
  Regulation: Allosterically activated by GTP.
  Evidence for the pathway: by sequence model
